Caption: Heat map of annotated genes in plant hormone signal transduction pathways. Solid lines and arrows indicate the signal transduction process and direction. A Indole-3-acetic acid (IAA) signaling pathway; B cytokinin (CK) signaling pathway; C abscisic acid (ABA) signaling pathway; D brassinosteroid (BR) signaling pathway; E jasmonic acid (JA) signaling pathway. The blue pattern represented the genes that changed in apx2. The rectangle was divided into six equal parts (the left three rectangles represented DEGs in apx2; the right three rectangles represented DEGs in WT). The color in the rectangle represents the genes were regulated by OsAPX2 (red indicated up regulation; blue indicated down regulation)
Paper: Transcriptome and metabolome analyses reveal the roles of APX2 in regulating tiller growth and metabolism in rice (Oryza sativa L.). Xiaojing Liu, et al. BMC Genomics. 2026;27(NA). PMC12903517, F6
Pathway figure: Heat map of annotated genes in plant hormone signal transduction pathways
